Caption: The dual functions of APE1/Ref-1. As a DNA repair protein, APE1/Ref-1 functions as the primary enzyme responsible for recognition and repair of mutagenic apurinic/apyrimidinic (AP) sites in DNA as part of the base excision repair (BER) pathway. As a redox protein, APE1/Ref-1 functions as an activator of transcription factors involved in multiple cellular processes, including AP-1, p53, NF-κB, HIF-1α, and others. Activation involves the reduction of a cysteine residue to a sulfhydryl state. Dietary agents may target APE1/Ref-1 DNA repair or redox activities or both, causing multiple downstream effects.
Paper: DNA Repair and Cancer Therapy: Targeting APE1/Ref-1 Using Dietary Agents. Julian J. Raffoul, et al. J Oncol. 2012;2012:370481. PMC3444914, F2
Pathway figure: The dual functions of APE1/Ref-1
